Organism: Mycobacterium bovis (strain BCG / Pasteur 1173P2)

Member: Thymidylate synthase, gene thyA (BCG_2781c), UniProt A1KMA6, EC 2.1.1.45
  dUMP + (6R)-5,10-methylene-5,6,7,8-tetrahydrofolate = 7,8-dihydrofolate + dTMP [RHEA:12104]
  Location: Cytoplasm
  Evidence for the pathway: by sequence model
Member: Flavin-dependent thymidylate synthase, gene thyX (BCG_2770c), UniProt A1KM95, EC 2.1.1.148
  dUMP + (6R)-5,10-methylene-5,6,7,8-tetrahydrofolate + NADPH + H(+) = dTMP + (6S)-5,6,7,8-tetrahydrofolate + NADP(+) [RHEA:29043]
  Cofactors: FAD
  Evidence for the pathway: by sequence model

Pathway: dTTP biosynthesis (pyrimidine metabolism) in Mycobacterium bovis (strain BCG / Pasteur 1173P2).
